diphenylcresyl phosphate
Danio rerio, Comparative Toxicogenomics Database, MeSH C001082

Diphenylcresyl phosphate affects the expression of mRNA:
- bmp4, tbx5a (PMID 25661707)

Diphenylcresyl phosphate results in increased expression of mRNA:
- gata4 (PMID 25661707)

Diphenylcresyl phosphate results in decreased expression of mRNA:
- nkx2-5 (PMID 25661707)

Effects on cell and tissue processes:
- diphenylcresyl phosphate results in decreased hatching, in Embryo, Nonmammalian (PMID 25661707)
- diphenylcresyl phosphate results in decreased heart looping, in Embryo, Nonmammalian, Heart (PMID 25661707)
- diphenylcresyl phosphate results in increased negative regulation of heart rate, in Embryo, Nonmammalian, Heart (PMID 25661707)
- diphenylcresyl phosphate affects regulation of heart rate by cardiac conduction, in Embryo, Nonmammalian, Heart (PMID 25661707)
